Candidate Homo sapiens genes, from OCR of the figure and alias matching: ABCB1, ABCC2, ABCC1, ABCG2, SLC19A1, MTRR, HLA-DRB1, DHFR, INS, FPGS, GGH, MTHFR, MTHFD1

Caption: Overview of methotrexate (MTX) mechanisms of action in the folate metabolic pathway. Clinically significant polymorphisms are shown for the main genes involved. MTX-PG, methotrexate polyglutamates; SLC19A1, solute carrier 19A1; ABCC1 and 2, ATP-binding cassette C1 and 2 transporters; ABCG2, ATP-binding cassette G2 transporter, breast cancer resistance protein; ABCB1, ATP-binding cassette B1 transporter, multidrug resistance; FPGS, folylpolyglutamyl synthase; GGH, γ-glutamyl hydrolase; TS, thymidylate synthase; UTR, untranslated region; DHFR, dihydrofolate reductase; SHMT, serine hydroxymethyltransferase; MTHFD1, methylenetetrahydrofolate dehydrogenase; CCND1, cyclin D1; ATIC, aminoimidazole 4-carboxamide ribonucleotide (AICAR) transformylase; MS, methionine synthase; MTRR, methionine synthase reductase. Adapted with permission from .
Paper: Impact of genetic polymorphisms on chemotherapy toxicity in childhood acute lymphoblastic leukemia. Guillermo Gervasini, et al. Front Genet. 2012;3:249. PMC3504364, FIGURE 2
Pathway figure: Methotrexate (MTX) mechanisms of action in the folate metabolic pathway
